# mmu-miR-329-3p

Organism: Mus musculus
Source: miRTarBase
Content: experimentally tested microRNA to target interactions; genes are those of the organism named

Repressed targets with strong evidence (1):
- Dlk1 (delta like non-canonical Notch ligand 1): Luciferase reporter assay, Western blot; PMID 26487685

Weak evidence from HITS-CLIP, PMID 19536157 (77):
- 2900026A02Rik (RIKEN cDNA 2900026A02 gene)
- Abca6 (ATP-binding cassette, sub-family A member 6)
- Adcyap1r1 (adenylate cyclase activating polypeptide 1 receptor 1)
- Alkbh1 (alkB homolog 1, histone H2A dioxygenase)
- Alkbh5 (alkB homolog 5, RNA demethylase)
- Amotl1 (angiomotin-like 1)
- Arhgef15 (Rho guanine nucleotide exchange factor 15)
- Bcl2l11 (BCL2 like 11)
- Cadm2 (cell adhesion molecule 2)
- Cdk12 (cyclin dependent kinase 12)
- Chlsn (cholesin)
- Clec7a (C-type lectin domain family 7, member a)
- Ctif (CBP80/20-dependent translation initiation factor)
- Cytip (cytohesin 1 interacting protein)
- Ddit4l (DNA-damage-inducible transcript 4-like)
- Desi2 (desumoylating isopeptidase 2)
- Diaph2 (diaphanous related formin 2)
- Dnajb1 (DnaJ heat shock protein family (Hsp40) member B1)
- Drc5 (dynein regulatory complex subunit 5)
- Dusp18 (dual specificity phosphatase 18)
- Dzank1 (double zinc ribbon and ankyrin repeat domains 1)
- F2rl1 (F2R like trypsin receptor 1)
- Fam78b (family with sequence similarity 78, member B)
- Fign (fidgetin)
- Fosl2 (fos-like antigen 2)
- Gmeb1 (glucocorticoid modulatory element binding protein 1)
- Grik3 (glutamate receptor, ionotropic, kainate 3)
- Grin2b (glutamate receptor, ionotropic, NMDA2B (epsilon 2))
- Hnrnpd (heterogeneous nuclear ribonucleoprotein D)
- Hrk (harakiri, BCL2 interacting protein (contains only BH3 domain))
- Ifitm7 (interferon induced transmembrane protein 7)
- Il17ra (interleukin 17 receptor A)
- Irgq (immunity-related GTPase family, Q)
- Klra2 (killer cell lectin-like receptor, subfamily A, member 2)
- Ldlrad3 (low density lipoprotein receptor class A domain containing 3)
- Lnpk (lunapark, ER junction formation factor)
- Madd (MAP-kinase activating death domain)
- Map3k7 (mitogen-activated protein kinase kinase kinase 7)
- Mast3 (microtubule associated serine/threonine kinase 3)
- Mcph1 (microcephaly, primary autosomal recessive 1)
- Mdga1 (MAM domain containing glycosylphosphatidylinositol anchor 1)
- Mmp12 (matrix metallopeptidase 12)
- Mms22l (MMS22-like, DNA repair protein)
- Mrap2 (melanocortin 2 receptor accessory protein 2)
- Ms4a4c (membrane-spanning 4-domains, subfamily A, member 4C)
- Msx2 (msh homeobox 2)
- Nkx1-2 (NK1 homeobox 2)
- Nrf1 (nuclear respiratory factor 1)
- Nrg3 (neuregulin 3)
- Nufip2 (nuclear FMR1 interacting protein 2)
- Nup133 (nucleoporin 133)
- Pak6 (p21 (RAC1) activated kinase 6)
- Pbld2 (phenazine biosynthesis-like protein domain containing 2)
- Pigyl (phosphatidylinositol glycan anchor biosynthesis, class Y-like)
- Plcl1 (phospholipase C-like 1)
- Prr5 (proline rich 5 (renal))
- Prrg3 (proline rich Gla (G-carboxyglutamic acid) 3 (transmembrane))
- Rab3ip (RAB3A interacting protein)
- Rnf152 (ring finger protein 152)
- Serpinb8 (serine (or cysteine) peptidase inhibitor, clade B, member 8)
- Slc10a2 (solute carrier family 10, member 2)
- Slc41a3 (solute carrier family 41, member 3)
- Slc60a2c (solute carrier family 60 member 2C)
- Srek1 (splicing regulatory glutamine/lysine-rich protein 1)
- Tas1r3 (taste receptor, type 1, member 3)
- Tbx4 (T-box 4)
- Tdrd1 (tudor domain containing 1)
- Tmem151b (transmembrane protein 151B)
- Tmem252 (transmembrane protein 252)
- Trim25 (tripartite motif-containing 25)
- Trim44 (tripartite motif-containing 44)
- Vegfa (vascular endothelial growth factor A)
- Wfs1 (wolframin ER transmembrane glycoprotein)
- Zbtb10 (zinc finger and BTB domain containing 10)
- Zdhhc3 (zinc finger, DHHC domain containing 3)
- Zfp839 (zinc finger protein 839)
- Zxdc (ZXD family zinc finger C)

Weak evidence from HITS-CLIP, PMID 21258322 (274):
1700028K03Rik, Acvr1b, Adamts4, Adamts9, Akap10, Akap5, Als2cl, Ankfy1, Ankle1, Aoc2, Appl1, Arf3, Arfrp1, Arhgap12, Arl4c, Armc2, Asxl2, Atg10, Atosb, Atp6ap1, Atpaf2, Azi2, Bahcc1, Baz2a, Bbc3,
Bbip1, Bcl2l15, Bloc1s3, Bmp6, Bpifc, Bsn, Btbd16, Btn1a1, Btnl9, Capza1, Ccnd1, Cd3d, Celf3, Cep76, Cnr1, Comp, Comt, Cops7b, Crim1, Cry2, Cst6, Cyb5r1, Dagla, Dcaf10, Dcaf17,
Dffb, Dhx37, Dis3l, Dnajb4, Dph5, Dtna, E2f1, Edaradd, Edem3, Egln2, Eif2s1, Eif4e2, Endov, Enpp4, Epha4, Ercc6, Ermp1, Faf2, Fam107a, Fam228b, Fbxl14, Ffar3, Fgf5, Fndc8, Foxf2,
Foxj3, Frat2, Frmd3, Fus, Ggcx, Ghdc, Glod4, Gm1587, Gm57858, Gpd1l, Gpi1, Gpr146, Gpr20, Grk3, Hecw1, Hemk2, Hk2, Hook3, Hsd17b3, Ids, Ifnar1, Il17rd, Il21r, Insig2, Irak4,
Irf9, Irs4, Itgb3, Itpripl2, Itsn1, Jag2, Kcnj5, Kctd11, Klhl31, Klk8, Larp1, Ldb3, Lhfpl4, Lifr, Lin28a, Llgl1, Lmx1a, Lonrf1, Loxl2, Loxl3, Magee1, Magt1, Map2k7, Mast4, Mcam,
Mef2a, Mlxip, Mpp2, Mpv17, Mrpl35, Mrps24, Ms4a6b, Mtcl2, Mtfmt, Mtfr2, Mtpn, Mtus1, Naa15, Nacc2, Ncbp3, Ndrg2, Nfatc2, Nfatc4, Nhlrc4, Nipal3, Nkiras1, Nol9, Nom1, Nphs1, Nsd3,
Nudcd3, Nup93, Ociad2, Otog, P2ry2, Pappa, Parn, Pbx2, Pfas, Pgbd1, Phkg1, Phtf2, Piga, Pik3r1, Pla2r1, Plekha2, Plekhg3, Pnma2, Polr3k, Ppm1f, Ppm1k, Ppp1r14c, Ppp1r2, Prkab2, Prmt8,
Prorsd1, Prpf18, Prr11, Prr5l, Prrg4, Prss22, Ptcra, Ptpn3, Pttg1, Rab3c, Rad54l2, Ranbp3l, Rap2b, Rassf10, Rbm48, Reep4, Rflnb, Rictor, Rmi2, Rnf157, Rraga, Rwdd4a, Scg2, Sgms1, Shroom1,
Sin3a, Slc11a1, Slc11a2, Slc16a10, Slc17a5, Slc17a8, Slc43a2, Slc6a17, Slc7a14, Slfn5, Slx1b, Smg7, Soat2, Spaca7b, Spag7, Spc24, Ss18l1, Ssr1, St3gal5, St6galnac1, Stx17, Stx1b, Stxbp2, Synj2bp, Synpo2l,
Synrg, Syt12, Sytl4, Tbc1d22b, Tbc1d24, Tcf3, Tedc2, Thap12, Tmbim1, Tmc7, Tmem178b, Tmem201, Tmod3, Tnfrsf10b, Tnfrsf11a, Tns1, Trappc9, Tril, Trim12c, Trim36, Trim43b, Trim71, Trp53rkb, Ttc19, Ttll1,
Ubac1, Ulk3, Unc5a, Unc5c, Usf2, Usp27x, Utp6, Wars2, Wfdc12, Wwp2, Yipf6, Zc3hav1l, Zdhhc7, Zfhx3, Zfp12, Zfp354a, Zfp516, Zfp827, Zfp9, Zfp949, Zfp951, Zfp963, Zfp970, Zyg11b

Weak evidence from HITS-CLIP, PMID 23142080 (48):
- Zscan4d (zinc finger and SCAN domain containing 4D)
- Acsm2 (acyl-CoA synthetase medium-chain family member 2)
- Phactr2 (phosphatase and actin regulator 2)
- Phox2b (paired-like homeobox 2b)
- Gtf2h2 (general transcription factor II H, polypeptide 2)
- Ints6 (integrator complex subunit 6)
- Kdm7a (lysine (K)-specific demethylase 7A)
- Scrt2 (scratch family zinc finger 2)
- Hif1an (hypoxia-inducible factor 1, alpha subunit inhibitor)
- Dnajb6 (DnaJ heat shock protein family (Hsp40) member B6)
- Cadm3 (cell adhesion molecule 3)
- Tagap (T cell activation Rho GTPase activating protein)
- Nectin1 (nectin cell adhesion molecule 1)
- Fndc3a (fibronectin type III domain containing 3A)
- Rbm34 (RNA binding motif protein 34)
- Ptp4a2 (protein tyrosine phosphatase 4a2)
- Pcgf2 (polycomb group ring finger 2)
- Nrp2 (neuropilin 2)
- Stxbp6 (syntaxin binding protein 6 (amisyn))
- Gnb4 (guanine nucleotide binding protein (G protein), beta 4)
- Tagap1 (T cell activation GTPase activating protein 1)
- Cep170b (centrosomal protein 170B)
- Zbtb42 (zinc finger and BTB domain containing 42)
- Decr1 (2,4-dienoyl CoA reductase 1, mitochondrial)
- Gxylt1 (glucoside xylosyltransferase 1)
- Fam227a (family with sequence similarity 227, member A)
- Fam168b (family with sequence similarity 168, member B)
- Plag1 (pleiomorphic adenoma gene 1)
- Ddx55 (DEAD box helicase 55)
- Rpp14 (ribonuclease P 14 subunit)
- Haus2 (HAUS augmin-like complex, subunit 2)
- Anln (anillin, actin binding protein)
- Chrna1 (cholinergic receptor nicotinic alpha 1 subunit)
- Set (SET nuclear proto-oncogene)
- C2cd4c (C2 calcium-dependent domain containing 4C)
- Slc6a8 (solute carrier family 6 (neurotransmitter transporter, creatine), member 8)
- Zc3h12d (zinc finger CCCH type containing 12D)
- Brd10 (bromodomain containing 10)
- Cdc37 (cell division cycle 37)
- Msr1 (macrophage scavenger receptor 1)
- Ms4a4b (membrane-spanning 4-domains, subfamily A, member 4B)
- Fat3 (FAT atypical cadherin 3)
- Spta1 (spectrin alpha, erythrocytic 1)
- Gm5148 (predicted gene 5148)
- Efnb2 (ephrin B2)
- Pde4dip (phosphodiesterase 4D interacting protein (myomegalin))
- Srp72 (signal recognition particle 72)
- Skint7 (selection and upkeep of intraepithelial T cells 7)

Weak evidence from HITS-CLIP, PMID 23597149 (47):
Six4, Erc1, Ets1, Lzts3, Mtx3, Tcf4, Ubn2, Zbtb34, Lin28b, Fbxl17, Ikzf2, Luc7l2, Zfp408, Oas3, Arl14epl, Arl5b, Fhod1, Dusp9, Mill1, Acot11, Rtf1, Adm, Spata13, Tns3, Cebpa,
Plxna4, Rsf1, Tbl1xr1, Slc25a51, Aak1, Zfp871, Zfp618, Syt2, Foxn3, Pard6b, Il18r1, Chek1, Tyw1, Igf1, Atxn7, Ifit3b, Kcnc1, Slc25a46, Tbc1d13, Thsd4, Pcdh15, Smarca4

Weak evidence from HITS-CLIP, PMID 25083871 (95):
- 4933427D06Rik (RIKEN cDNA 4933427D06 gene)
- A630001G21Rik (RIKEN cDNA A630001G21 gene)
- Aplnr (apelin receptor)
- Apol8 (apolipoprotein L 8)
- Arl8a (ADP-ribosylation factor-like 8A)
- Atxn1 (ataxin 1)
- B3gnt2 (UDP-GlcNAc:betaGal beta-1,3-N-acetylglucosaminyltransferase 2)
- Bltp3b (bridge-like lipid transfer protein family member 3B)
- Cbln3 (cerebellin 3 precursor protein)
- Ccdc169 (coiled-coil domain containing 169)
- Ccl28 (C-C motif chemokine ligand 28)
- Ccpg1 (cell cycle progression 1)
- Cct7 (chaperonin containing TCP1 subunit 7)
- Cdc14a (CDC14 cell division cycle 14A)
- Chic1 (cysteine-rich hydrophobic domain 1)
- Csnk1e (casein kinase 1, epsilon)
- Csrnp3 (cysteine-serine-rich nuclear protein 3)
- Ctsl (cathepsin L)
- Cxcl5 (C-X-C motif chemokine ligand 5)
- D630023F18Rik (RIKEN cDNA D630023F18 gene)
- Dennd4a (DENN domain containing 4A)
- Dzip3 (DAZ interacting protein 3, zinc finger)
- Ehbp1l1 (EH domain binding protein 1-like 1)
- Ehhadh (enoyl-Coenzyme A, hydratase/3-hydroxyacyl Coenzyme A dehydrogenase)
- Evi2b (ecotropic viral integration site 2b)
- Eya1 (EYA transcriptional coactivator and phosphatase 1)
- Fam53c (family with sequence similarity 53, member C)
- Fech (ferrochelatase)
- Fndc1 (fibronectin type III domain containing 1)
- Gabpb2 (GA repeat binding protein, beta 2)
- Gcnt4 (glucosaminyl (N-acetyl) transferase 4, core 2 (beta-1,6-N-acetylglucosaminyltransferase))
- Gfod1 (glucose-fructose oxidoreductase domain containing 1)
- Gon7 (GON7 subunit of KEOPS complex)
- Gpkow (G patch domain and KOW motifs)
- Grb2 (growth factor receptor bound protein 2)
- Gsk3b (glycogen synthase kinase 3 beta)
- Hivep3 (human immunodeficiency virus type I enhancer binding protein 3)
- Hs3st3b1 (heparan sulfate (glucosamine) 3-O-sulfotransferase 3B1)
- Ifnlr1 (interferon lambda receptor 1)
- Il15ra (interleukin 15 receptor, alpha chain)
- Ints8 (integrator complex subunit 8)
- Klf8 (Kruppel-like transcription factor 8)
- Klhl13 (kelch-like 13)
- Mavs (mitochondrial antiviral signaling protein)
- Mkx (mohawk homeobox)
- Mylk (myosin, light polypeptide kinase)
- Nbeal1 (neurobeachin like 1)
- Npy1r (neuropeptide Y receptor Y1)
- Oas1e (2'-5' oligoadenylate synthetase 1E)
- Pck1 (phosphoenolpyruvate carboxykinase 1, cytosolic)
- Pgm2l1 (phosphoglucomutase 2-like 1)
- Pias1 (protein inhibitor of activated STAT 1)
- Pkp1 (plakophilin 1)
- Plau (plasminogen activator, urokinase)
- Podxl (podocalyxin-like)
- Pofut1 (protein O-fucosyltransferase 1)
- Prkcd (protein kinase C, delta)
- Prps2 (phosphoribosyl pyrophosphate synthetase 2)
- Prrx1 (paired related homeobox 1)
- Pter (phosphotriesterase related)
- Ptprk (protein tyrosine phosphatase receptor type K)
- Rabgap1 (RAB GTPase activating protein 1)
- Rad51d (RAD51 paralog D)
- Rgl1 (ral guanine nucleotide dissociation stimulator,-like 1)
- Rgs20 (regulator of G-protein signaling 20)
- Rnasel (ribonuclease L (2', 5'-oligoisoadenylate synthetase-dependent))
- Rufy2 (RUN and FYVE domain-containing 2)
- Slc12a2 (solute carrier family 12, member 2)
- Slc7a11 (solute carrier family 7 (cationic amino acid transporter, y+ system), member 11)
- Sort1 (sortilin 1)
- Srgap2 (SLIT-ROBO Rho GTPase activating protein 2)
- Strbp (spermatid perinuclear RNA binding protein)
- Tbx20 (T-box 20)
- Tll1 (tolloid-like)
- Tmem26 (transmembrane protein 26)
- Tmprss13 (transmembrane protease, serine 13)
- Tnrc6b (trinucleotide repeat containing 6b)
- Tpte (transmembrane phosphatase with tensin homology)
- Ubap2l (ubiquitin-associated protein 2-like)
- Ube2v2 (ubiquitin-conjugating enzyme E2 variant 2)
- Ugt2b35 (UDP glucuronosyltransferase 2 family, polypeptide B35)
- Vps4b (vacuolar protein sorting 4B)
- Xiap (X-linked inhibitor of apoptosis)
- Xk (X-linked Kx blood group antigen, Kell and VPS13A binding protein)
- Zbtb39 (zinc finger and BTB domain containing 39)
- Zbtb7b (zinc finger and BTB domain containing 7B)
- Zdhhc5 (zinc finger, DHHC domain containing 5)
- Zeb2os (zinc finger E-box binding homeobox 2, opposite strand)
- Zfp128 (zinc finger protein 128)
- Zfp169 (zinc finger protein 169)
- Zfp446 (zinc finger protein 446)
- Zfp462 (zinc finger protein 462)
- Zfp874b (zinc finger protein 874b)
- Zfp882 (zinc finger protein 882)
- Zscan4c (zinc finger and SCAN domain containing 4C)
